Pathway: dimethylallyl diphosphate biosynthesis
Organism: Baumannia cicadellinicola subsp. Homalodisca coagulata

Class: Isoprenoid biosynthesis

Sub-pathway: dimethylallyl diphosphate from (2E)-4-hydroxy-3-methylbutenyl diphosphate
Step 1 of 1: 4-hydroxy-3-methylbut-2-enyl diphosphate reductase, gene ispH (BCI_0558), UniProt Q1LSS7, EC 1.17.7.4
  isopentenyl diphosphate + 2 oxidized [2Fe-2S]-[ferredoxin] + H2O = (2E)-4-hydroxy-3-methylbut-2-enyl diphosphate + 2 reduced [2Fe-2S]-[ferredoxin] + 2 H(+) [RHEA:24488]
  dimethylallyl diphosphate + 2 oxidized [2Fe-2S]-[ferredoxin] + H2O = (2E)-4-hydroxy-3-methylbut-2-enyl diphosphate + 2 reduced [2Fe-2S]-[ferredoxin] + 2 H(+) [RHEA:24825]
  Cofactors: [4Fe-4S] cluster
  Evidence for the pathway: by sequence model
